# mmu-miR-26a-1-3p

Organism: Mus musculus
Source: miRTarBase
Content: experimentally tested microRNA to target interactions; genes are those of the organism named

Repressed targets with strong evidence (3):
- Ccn2 (cellular communication network factor 2): Western blot; PMID 25518928
- Il6 (interleukin 6): Luciferase reporter assay (site AGUACCACUUGAAACAUUUUA, AGUGUCACUUGAAAUGUUAUA); PMID 33815939
- Pten (phosphatase and tensin homolog): Luciferase reporter assay (site AGUGUCACUUGAAAUGUUAUA); PMID 33815939
